Organism: Homo sapiens

Receptors in cell-cell communication lists:
EPHA4 (Ephrin type-A receptor 4): listed by CellPhoneDB (via LIANA), LIANA consensus
FGF2 (Fibroblast growth factor 2): listed by HPMR (via LIANA); most lists have ligand and receptor the other way round
KL (Klotho): listed by Cellinker (via LIANA)
LRRTM2 (Leucine-rich repeat transmembrane neuronal protein 2): listed by Cellinker (via LIANA)
SDC4 (Syndecan-4): listed by Cellinker (via LIANA)

Ligand: FGFR3
Protein name: Fibroblast growth factor receptor 3